# Necrosis
Type: phenotype
Organism: Homo sapiens
Identifier: SIGNOR-PH3

Curated causal relations that act on it:
- RIPK1 (Receptor-interacting serine/threonine-protein kinase 1) up-regulates Necrosis (phenotype) (indirect).
  Evidence (PMID 14965271; Homo sapiens): Fas-induced necrosis requires rip